# Formate dehydrogenase 2 (FDH2, UniProt P0CT22); also called FDH 2, NAD-dependent formate dehydrogenase 2

Organism: Saccharomyces cerevisiae S288C
EC: 1.17.1.9

## Pathways
Vitamin B6 (PW002488)

## Reactions
4-Phospho-D-erythronate + NAD => NADH + hydron + 2-Oxo-3-hydroxy-4-phosphobutanoic acid

## Metabolites
NAD; NADH; 2-Oxo-3-hydroxy-4-phosphobutanoic acid; hydron; 4-Phospho-D-erythronate

## Gene Ontology
Function: formate dehydrogenase (NAD+) activity; oxidoreductase activity, acting on the CH-OH group of donors, NAD or NADP as acceptor; NAD binding; cytoplasm